Reaction: cyclic ketone (MNXM16953) = Cyclic alcohol (MNXM16955) + a quinone (MNXM2499)
Not balanced or not checked.

The same reaction in each source database:
- ModelSEED: Cyclic-Alcohols + Quinones = Cyclic-Ketones

Names: cyclic alcohol dehydrogenase (quinone)
EC numbers: 1.1.5.7 (cyclic alcohol dehydrogenase (quinone))
Source identifiers: ModelSEED rxn47032
MetaNetX MNXR187230
